Impairment, Learning and memory leads to decreased, Intellectual Quotient
Key event relationship 2872, AOP-Wiki
Upstream event: Impairment, Learning and memory
Downstream event: decreased, Intellectual Quotient

Part of:
- Co-activation of IP3R and RyR leads to reduced IQ and increased socio-economic burden through non-cholinergic mechanisms (AOP 490)